Complex: PCNA-DNA polymerase delta complex
Species: Mus musculus
Database: CORUM
Description: Pold4 (=p66) is not absolutely necessary for polymerase activity.
Functions: DNA replication; DNA repair; nucleus
Purification: affinity chromatography technologies;  cosedimentation through density gradients
Reference: PMID 10219083

Subunits (5):
- Pcna (proliferating cell nuclear antigen): Proliferating cell nuclear antigen
- Pold1 (polymerase (DNA directed), delta 1, catalytic subunit): DNA polymerase delta catalytic subunit
- Pold2 (polymerase (DNA directed), delta 2, regulatory subunit): DNA polymerase delta subunit 2
- Pold3 (polymerase (DNA-directed), delta 3, accessory subunit): DNA polymerase delta subunit 3
- Pold4 (polymerase (DNA-directed), delta 4): DNA polymerase delta subunit 4
